Receptor: Mttp
Organism: Mus musculus
Protein name: Microsomal triglyceride transfer protein large subunit

Ligands in cell-cell communication lists:
1. Apob (Apolipoprotein B-100): listed by CellTalkDB, LIANA mouse consensus, OmniPath ligrecextra; PMID 29650752, 26224785, 9915855, 11358959, 27487388
2. P4hb (Protein disulfide-isomerase): listed by LIANA mouse consensus, OmniPath ligrecextra; PMID 9915855, 37289586, 31395737